Candidate Homo sapiens genes, from OCR of the figure and alias matching: GAS1, SHH, DISP1, CDON, PTCH1, BOC, GLI2, SMO
Candidate Mus musculus genes, from OCR of the figure and alias matching: Gas1, Shh, Disp1, Cdon, Ptch1, Boc, Gli2

Caption: Canonical Shh signaling consists of SHH production, secretion, receptor binding, signal transduction, and transcription factor activation. Mutations have been identified in humans diagnosed with HPE in each of the proteins included in the schematic except for Smoothened (SMO). Furthermore, environmental chemicals found in commonly consumed plant products have been shown to alter SMO and GLI activity, and ethanol and Vitamin D3 are purported to inhibit Shh signaling at multiple steps along the pathway. Emphasis here has been placed on environmental chemicals with a high probability for human exposure rather than providing a comprehensive list of Shh pathway antagonists.
Paper: Examining the developmental toxicity of piperonyl butoxide as a Sonic hedgehog pathway inhibitor. Kenneth S. Rivera-González, et al. Chemosphere. ;264(Pt 1):128414-128414. PMC9158378, F1
Pathway figure: Sonic hedgehog signaling pathway is susceptible to both genetic and environmental dysregulation
